Organism: Escherichia coli K-12 MG1655
EC: 4.1.2.-
General function: Involved in catalytic activity
Specific function: Specific function unknown

## Metabolites
D-Glyceraldehyde 3-phosphate; Dihydroxyacetone phosphate; Fructose 1,6-bisphosphate

## Gene Ontology
Function: aldehyde-lyase activity; binding; carbon-carbon lyase activity; catalytic activity; cation binding; fructose-bisphosphate aldolase activity; ion binding; lyase activity; metal ion binding; transition metal ion binding; zinc ion binding
Process: alcohol metabolic process; glucose catabolic process; glucose metabolic process; glycolysis; hexose metabolic process; metabolic process; monosaccharide metabolic process; small molecule metabolic process

## References
PMID 9097039, PMID 9278503, PMID 16738553

Protein: Uncharacterized protein ydjI (ydjI, b1773, UniProt P77704)